RHEA:87871: triacontanoyl-CoA + 2-hexadecanoyl-sn-glycero-3-phosphocholine = 1-triacontanoyl-2-hexadecanoyl-sn-glycero-3-phosphocholine + CoA

Left side:
- triacontanoyl-CoA [triacontanoyl-CoA(4−)]: CHEBI:76386; formula C51H90N7O17P3S, charge -4; SMILES CCCCCCCCCCCCCCCCCCCCCCCCCCCCCC(=O)SCCNC(=O)CCNC(=O)[C@H](O)C(C)(C)COP(=O)([O-])OP(=O)([O-])OC[C@H]1O[C@@H](n2cnc3c(N)ncnc32)[C@H](O)[C@@H]1OP(=O)([O-])[O-]
- 2-hexadecanoyl-sn-glycero-3-phosphocholine [2-palmitoyl-sn-glycero-3-phosphocholine]: CHEBI:76078; formula C24H50NO7P, charge 0; SMILES CCCCCCCCCCCCCCCC(=O)O[C@H](CO)COP(=O)([O-])OCC[N+](C)(C)C
Right side:
- 1-triacontanoyl-2-hexadecanoyl-sn-glycero-3-phosphocholine: CHEBI:747775; formula C54H108NO8P, charge 0
- CoA [coenzyme A(4−)]: CHEBI:57287; formula C21H32N7O16P3S, charge -4; SMILES CC(C)(COP(=O)([O-])OP(=O)([O-])OC[C@H]1O[C@@H](n2cnc3c(N)ncnc32)[C@H](O)[C@@H]1OP(=O)([O-])[O-])[C@@H](O)C(=O)NCCC(=O)NCCS
Status: approved, chemically balanced.
Specific form of: a 2-acyl-sn-glycero-3-phosphocholine + an acyl-CoA = a 1,2-diacyl-sn-glycero-3-phosphocholine + CoA (RHEA:10332)

Literature: PMID:41478358
